Text mining of the figure suggests these Homo sapiens genes: MTOR, EEF2, RPS6

Caption: Interaction between dietary protein and mechanical loading on skeletal muscle cell. Dietary protein increases serum amino acids and IGF-I, which, through transporter and receptor localized in the skeletal muscle sarcolemma exert, through a complex intracellular pathway, an anabolic effect. Contractile forces resulting from mechanical loading also stimulate a complex molecular cascade. These pathways impact on the mammalian target of rapamycin complex (mTOR), which enhances several translation factors (70-kDa ribosomal protein S6, eukaryotic elongation factor 2, ribosomal protein S6). This simplified illustration schematizes the combined effects of dietary proteins, through amino acids and IGF-I, and mechanotransduction-mediated anabolic cell signaling on skeletal muscle mass and strength. Adapted from Pasiakos [] (Color figure available online.)
Paper: Dairy in Adulthood: From Foods to Nutrient Interactions on Bone and Skeletal Muscle Health. Jean-Philippe Bonjour, et al. J Am Coll Nutr. 2013 Aug;32(4):251-263. PMC3836362, Fig. 6
Pathway figure: Interaction between dietary protein and mechanical loading on skeletal muscle cell
